EC 3.4.24.38: gametolysin

Reaction catalysed:
- Cleavage of the proline- and hydroxyproline-rich proteins of the Chlamydomonas cell wall. Also cleaves azocasein, gelatin and Leu-Trp-Met-|-Arg-Phe-Ala
Other names: autolysin; Chlamydomonas cell wall degrading protease; gamete lytic enzyme; lysin
Comments:
- Inhibited by phosphoramidon, but also thiol-dependent.
- Belongs to peptidase family M11.
Class: Hydrolases (EC 3.-.-.-) > Acting on peptide bonds (peptidases) (EC 3.4.-.-) > Metalloendopeptidases (EC 3.4.24.-)
Cofactors recorded on its proteins: Zn(2+) (1)

Swiss-Prot proteins (1 in 1 organisms):
- Chlamydomonas reinhardtii (Chlamydomonas smithii): P31178
